PPL
Organism: Homo sapiens
Identifier: O60437
Protein name: Periplakin

Regulation collected from pathway and interaction resources:
- AKT1 (RAC-alpha serine/threonine-protein kinase) acts on PPL [HINT, HPRD, Lit-BM-17, PhosphoPoint, SPIKE; PMID 12244133, 12176997, 18624398, 16713569]
- CASP6 (Caspase-6) activates PPL [HPRD, Wang; PMID 15654952]
- SP1 (Transcription factor Sp1) induces transcription of PPL [JASPAR, TRRUST, DoRothEA confidence A; PMID 19583808]
- Transcription factors without a cited paper, each regulates transcription of PPL: TFAP2A [ReMap, RegNetwork, TRED, DoRothEA confidence B]
- Binding partners, no direction known: ALAS1 [HuRI, InnateDB, IntAct; PMID 25416956, 32296183]; ANXA9 [HINT, IntAct; PMID 22841549, 33961781]; BTN3A1 [IntAct, Lit-BM-17; PMID 25637025]; COL17A1 [HPRD, SPIKE; PMID 9521878, 16713569]; EVPL [BioGRID, HINT, HPRD, SPIKE; PMID 12432088, 11062259, 9412476, 16713569]; KRT39 [HuRI, IntAct; PMID 32296183]; PPHLN1 [HPRD, SPIKE; PMID 12853457, 16713569]; SKIL [HPRD, SPIKE; PMID 15231748, 16713569]; TRAF2 [HuRI, IntAct; PMID 25416956, 32296183]; USP7 [HPRD, SPIKE; PMID 16713569]; VIM [HINT, HPRD, Lit-BM-17, SPIKE; PMID 12244133, 12366696, 16713569]

Intercellular roles and location: ecm, intracellular, plasma membrane